MAPK activated protein kinase 5
Class: enzyme
Family: MAPKAPK subfamily
Genes: human MAPKAPK5; mouse Mapkapk5; rat Mapkapk5

Ligands:
1. Galapagos MAPKAPK5 inhibitor D (inhibitor, inhibition; pIC50 7.4; human)
2. Galapagos MAPKAPK5 inhibitor D (inhibitor, inhibition; pIC50 7.0-9.0; human)
3. compound 16 [PMID: 17480064] (inhibitor, inhibition; pIC50 6.1; human; PMID 17480064)
4. compound 16 [PMID: 18945615] (inhibitor, inhibition; pIC50 7.6; human; PMID 18945615)